Macrophages in Acute Myeloid Leukaemia: Significant Players in Therapy Resistance and Patient Outcomes
Macrophages in Acute Myeloid Leukaemia: Significant Players in Therapy Resistance and Patient Outcomes. Katerina E. Miari, et al. Front Cell Dev Biol. 2021;9:692800. PMC8264427, F3

The interaction between M2-like macrophages and leukaemic cells promotes pro-survival/anti-apoptotic signalling in AML cells. Here, we are highlighting Mφ-AML blast interactions that mediate reduced therapeutic response and therapy resistance. Secretion of soluble factors (e.g., CCL2, CXCL8/IL-8) from Mφs via the ER/Golgi secretory pathway results in a number of downstream signalling events in the leukaemic blasts, many of which remain to be clearly elucidated (CCL2/CCR2, CXCL8/CXCR2, and speculated involvement of the CHI3L1/IL-13Rα2/Galectin axis). Overall, the net effect is the activation of pro-survival pathways (e.g., PI3K/Akt/mTOR, ERK1/2/MCL-1) and inhibition of apoptosis. Direct cell-to-cell contact, for example via ICAM-1-LFA-1 integrin interaction, may also result in similar intrinsic leukaemia cell responses. In turn, chemotherapy-mediated response (e.g., DNA damage) and apoptosis is prevented, which displays as chemotherapy resistance. Despite the development of targeted therapies for combination regimens with chemotherapy or as single agents, therapy resistance still remains a major limiting factor in patient outcomes due to these cell-to-cell interactions (created using Servier Medical Art).

Text mining of the figure suggests these Homo sapiens genes: ICAM1, CCR2, CXCR2, MTOR, CCL2, CXCL8, IL13RA2, CHI3L1
Text mining of the figure suggests these Mus musculus genes: Ccr2, Cxcr2, Mtor, Ccl2, Il13ra2, Chi3l1
